Protoporphyrin-IX biosynthesis in Ehrlichia canis (strain Jake)

Class: Porphyrin-containing compound metabolism

Sub-pathway: coproporphyrinogen-III from 5-aminolevulinate
Step 2 of 4: Porphobilinogen deaminase, gene hemC (Ecaj_0354), UniProt Q3YSA8, EC 2.5.1.61
  4 porphobilinogen + H2O = hydroxymethylbilane + 4 NH4(+) [RHEA:13185]
  Cofactors: dipyrromethane
  Function: Tetrapolymerization of the monopyrrole PBG into the hydroxymethylbilane pre-uroporphyrinogen in several discrete steps.
  Evidence for the pathway: by sequence model
